toluene degradation to 4-methylphenol

Source: MetaCyc pathway diagram

Processes:
1. NADH + O2 + H+ + toluene => 4-methylphenol + H2O + NAD+
   catalysed by: toluene-4-monooxygenase (TmoB, TmoA, TmoC, TmoD, TmoF, TmoE); toluene 4-monooxygenase (TbuB, toluene 3-monooxygenase hydroxylase α subunit, toluene 3-monooxygenase hydroxylase β subunit, TbuC, TbuV, TbuU)

Identifier: TOLUENE-DEG-4-OH-PWY
